RH (cpd28035) in ModelSEED biochemistry

formula R, charge 0; SMILES *

MetaCyc RH

Formed in:
- H2O + Beta-Galactofuranosides <=> beta D-Galactose + RH (rxn17926, EC 3.2.1.146)
- H2O + Alpha-D-Mannosides <=> alpha-D-Mannose + RH (rxn17951, EC 3.2.1.24)
- H2O + Beta-D-Mannosides <=> beta-D-Mannose + RH (rxn17952, EC 3.2.1.25)
- H2O + Beta-D-fucosides <=> beta-D-Fucose + RH (rxn17961, EC 3.2.1.38)
- H2O + Alpha-L-Rhamnosides <=> alpha-L-Rhamnose + RH (rxn17962, EC 3.2.1.40)
- H2O + Beta-L-Rhamnosides <=> beta-L-Rhamnose + RH (rxn17963, EC 3.2.1.43)
- H2O + ALPHA_ACETYLGLUCOSAMINIDES <=> N-acetyl-alpha-D-glucosamine + RH (rxn17968, EC 3.2.1.50)
- H2O + N-Acetyl-beta-D-Hexosaminides <=> N-acetyl-beta-D-hexosamines + RH (rxn17969, EC 3.2.1.52)
- H2O + beta-Acetylgalactosaminides <=> N-acetyl-D-galactosamine + RH (rxn17971, EC 3.2.1.53)
- H2O + Alpha-D-Galactosides <=> alpha-D-Galactose + RH (rxn22382, EC 3.2.1.22)
Consumed in:
- H2O2 + 2 H+ + Cl- + RH <=> 2 H2O + Chlorides (rxn19300, EC 1.11.1.10)
- H2O2 + 2 H+ + HBr + RH <=> 2 H2O + Bromide (rxn21640, EC 1.11.1.18)
- H2O2 + 2 H+ + I- + RH <=> 2 H2O + Iodides (rxn21648, EC 1.11.1.-)
- H2O2 + H+ + RH <=> H2O + Alcohols (rxn22165, EC 1.11.2.1)
- H+ + Hypochlorous acid + RH <=> H2O + Chlorides (rxn22166, EC 1.11.2.-)
- H+ + Alkyl-Hydro-Peroxides + RH <=> 2 Alcohols (rxn22167, EC 1.11.2.3)
- H2O + 2 O2 + RH <=> H+ + 2 O2- + Alcohols (rxn23046, EC 1.17.3.2)
- O2 + RH + Reduced-Flavoproteins <=> H2O + Alcohols + Oxidized-Flavoproteins (rxn27421, EC 1.14.14.1)